MNXR119616: reaction in the MetaNetX namespace

Reaction: 4-Hydroxy-2,2'-bipyrrole-5-methanol (MNXM1368218) + CO2 (MNXM13) + a holo-[PigH polyketide synthase/acyl-carrier protein] (MNXM147983) + H2O (WATER) = a 3-oxo-3-(1H-pyrrol-2-yl)propanoyl-[PigH] (MNXM147796) + L-serine (MNXM737787)
Mass and charge balanced.
Compounds:
- 4-Hydroxy-2,2'-bipyrrole-5-methanol (MNXM1368218; keggC:C21568), C9H10N2O2, charge 0, SMILES OCC1=C(O)C=C(C2=CC=CN2)N1
- CO2 (MNXM13; chebi:16526), CO2, charge 0, SMILES O=C=O
- a holo-[PigH polyketide synthase/acyl-carrier protein] (MNXM147983; metacycM:PigH), C14H25N3O8PS*2, charge -1, SMILES [*]N[C@@H](COP(=O)([O-])OCC(C)(C)[C@@H](O)C(=O)NCCC(=O)NCCS)C([*])=O
- H2O (WATER; mnx:WATER), H2O, charge 0, SMILES [H]O[H]
- a 3-oxo-3-(1H-pyrrol-2-yl)propanoyl-[PigH] (MNXM147796; metacycM:PigH-3-oxo-3-1H-pyrrol-2-yl-propanoate), C21H30N4O10PS*2, charge -1, SMILES [*]N[C@@H](COP(=O)([O-])OCC(C)(C)[C@@H](O)C(=O)NCCC(=O)NCCSC(=O)CC(=O)C1=CC=CN1)C([*])=O
- L-serine (MNXM737787; chebi:33384), C3H7NO3, charge 0, SMILES [NH3+][C@@H](CO)C(=O)[O-]
EC numbers: 4.2.1

The same reaction in each source database:
- MetaCyc RXN-15784: a 3-oxo-3-(1H-pyrrol-2-yl)propanoyl-[PigH] + L-serine => 4-hydroxy-2,2'-bipyrrole-5-methanol + a holo-[PigH polyketide synthase/acyl-carrier protein] + CO2 + H2O
